Regulator: HCFC1
Type: protein
Organism: Homo sapiens
Identifier: P51610
Protein name: Host cell factor 1

Targets:
- HCFC1 up-regulates the activity of CREB3 by binding. PMID 9658067
- HCFC1 up-regulates the activity of Set1-Ash2 HMT complex (complex) by binding. PMID 12670868
- HCFC1 down-regulates the activity of ZBTB17 by binding. PMID 12244100
- HCFC1 is a component of NSL histone acetyltransferase (complex). PMID 20018852